3-oxo-arachidoyl-CoA (cpd24263) in ModelSEED biochemistry

formula C41H68N7O18P3S, charge -4, mass 1075.0; SMILES CCCCCCCCCCCCCCCCCC(=O)CC(=O)SCCNC(=O)CCNC(=O)[C@H](O)C(C)(C)COP(=O)([O-])OP(=O)([O-])OC[C@H]1O[C@@H](n2cnc3c(N)ncnc32)[C@H](O)[C@@H]1OP(=O)([O-])[O-]; InChIKey FYBVHNZJDVUVLJ-IBYUJNRCSA-J

Synonyms: 3-ketoicosanoyl-CoA(4-); 3-ketoicosanoyl-coenzyme A(4-); 3-oxoeicosanoyl-CoA; 3-oxoicosanoyl-CoA; 3-oxoicosanoyl-coenzyme A(4-); C20 3-oxoacyl-CoA(4-)

MetaCyc CPD-14271; ChEBI 65115

Formed in:
- NADP + (3R)-3-hydroxy-arachidoyl-CoA <=> NADPH + H+ + 3-oxo-arachidoyl-CoA (rxn23534, EC 1.1.1.-)
- H+ + Malonyl-CoA + strcoa <=> CoA + CO2 + 3-oxo-arachidoyl-CoA (rxn23551, EC 2.3.1.-)
- NADP + 3-hydroxyicosanoyl-CoA <=> NADPH + H+ + 3-oxo-arachidoyl-CoA (rxn50376)